MNXR131842: cholesterol 24-hydroxylase

Reaction: (24S)-hydroxycholesterol (MNXM1103818) + H(+) (MNXM1) + O2 (MNXM735438) + NADPH (MNXM738702) = Dihydroxycholesterol (MNXM167646) + NADP(+) (MNXM5) + H2O (WATER)
Mass and charge balanced.
Compounds:
- (24S)-hydroxycholesterol (MNXM1103818; chebi:34310), C27H46O2, charge 0, SMILES CC(C)[C@@H](O)CC[C@@H](C)[C@H]1CC[C@H]2[C@@H]3CC=C4C[C@@H](O)CC[C@]4(C)[C@H]3CC[C@]12C
- H(+) (MNXM1; mnx:PROTON), H, charge 1, SMILES [H+]
- O2 (MNXM735438; chebi:15379), O2, charge 0, SMILES O=O
- NADPH (MNXM738702; chebi:57783), C21H26N7O17P3, charge -4, SMILES NC(=O)C1=CN([C@@H]2O[C@H](COP(=O)([O-])OP(=O)([O-])OC[C@H]3O[C@@H](N4C=NC5=C4N=CN=C5N)[C@H](OP(=O)([O-])[O-])[C@@H]3O)[C@@H](O)[C@H]2O)C=CC1
- Dihydroxycholesterol (MNXM167646; sabiorkM:28535), C27H46O3, charge 0, SMILES CC(C)CCC[C@@H](C)[C@H]1CC[C@H]2[C@@H]3CC=C4C[C@@H](O)CC(O)(O)[C@]4(C)[C@H]3CC[C@]12C
- NADP(+) (MNXM5; chebi:58349), C21H25N7O17P3, charge -3, SMILES NC(=O)C1=CC=C[N+]([C@@H]2O[C@H](COP(=O)([O-])OP(=O)([O-])OC[C@H]3O[C@@H](N4C=NC5=C4N=CN=C5N)[C@H](OP(=O)([O-])[O-])[C@@H]3O)[C@@H](O)[C@H]2O)=C1
- H2O (WATER; mnx:WATER), H2O, charge 0, SMILES [H]O[H]
EC numbers: 1.14.14.25 (cholesterol 24-hydroxylase)

The same reaction in each source database:
- SABIO-RK 13205: H+ + NADPH + O2 + 24(S)-Hydroxycholesterol = H2O + NADP+ + Dihydroxycholesterol
